MNXR119839: reaction in the MetaNetX namespace

Reaction: O-acetylandilesin A (MNXM148024) = andilesin B (MNXM148077) + H(+) (MNXM1) + acetate (MNXM26)
Mass and charge balanced.
Compounds:
- O-acetylandilesin A (MNXM148024; chebi:232445), C27H34O7, charge 0, SMILES CC(=O)O[C@@H]1[C@@H]2C(=O)OC[C@@]23[C@]24CC[C@H]5C(C)(C)OC(=O)C=C[C@]5(C)[C@@H]2C[C@@]3(C)C(=O)[C@@]1(C)C4
- andilesin B (MNXM148077; chebi:223328), C25H30O5, charge 0, SMILES CC1(C)OC(=O)C=C[C@@]2(C)[C@H]1CC[C@@]13C[C@@]4(C)C=C5C(=O)OC[C@]51[C@@](C)(C[C@@H]23)C4=O
- H(+) (MNXM1; mnx:PROTON), H, charge 1, SMILES [H+]
- acetate (MNXM26; chebi:30089), C2H3O2, charge -1, SMILES CC(=O)[O-]

The same reaction in each source database:
- MetaCyc RXN-16091: acetyl-andilesin A => andilesin B + acetate + H+
- Rhea 82651: O-acetylandilesin A = andilesin B + acetate + H(+)
- ModelSEED rxn43605: acetyl-andilesin A = Acetate + H+ + andilesin B
